Organism: Bos taurus
Type: enzyme
EC: 3.4.21.22
General function: Involved in calcium ion binding
Specific function: Factor IX is a vitamin K-dependent plasma protein that participates in the intrinsic pathway of blood coagulation by converting factor X to its active form in the presence of Ca(2+) ions, phospholipids, and factor VIIIa.

Associated metabolites:
Calcium

Protein: Coagulation factor IX (gene F9, UniProt P00741, BMDBP01310, locus Xq32-q33)